MNXR109821: geranyl-diphosphate diphosphate-lyase [cyclizing, (-)-beta-pinene-forming]

Reaction: (2E)-geranyl diphosphate (MNXM100) = diphosphate (MNXM11) + (1S,5S)-beta-pinene (MNXM734447)
Mass and charge balanced.
Compounds:
- (2E)-geranyl diphosphate (MNXM100; chebi:58057), C10H17O7P2, charge -3, SMILES CC(C)=CCC/C(C)=C/COP(=O)([O-])OP(=O)([O-])[O-]
- diphosphate (MNXM11; chebi:33019), HO7P2, charge -3, SMILES [H]OP(=O)([O-])OP(=O)([O-])[O-]
- (1S,5S)-beta-pinene (MNXM734447; chebi:28359), C10H16, charge 0, SMILES C=C1CC[C@H]2C[C@@H]1C2(C)C
EC numbers: 4.2.3.120 ((-)-beta-pinene synthase)

The same reaction in each source database:
- KEGG R05766 (geranyl-diphosphate diphosphate-lyase [cyclizing, (-)-beta-pinene-forming]): Geranyl diphosphate <=> (-)-beta-Pinene + Diphosphate
- MetaCyc RXN-5107: geranyl diphosphate => (-)-beta-pinene + diphosphate
- Rhea 25496: (2E)-geranyl diphosphate = (1S,5S)-beta-pinene + diphosphate
- ModelSEED rxn04019 (geranyl-diphosphate diphosphate-lyase [cyclizing, (-)-beta-pinene-forming]; (-)-(1S,5S)-pinene synthase; (-)-beta-pinene synthase; R05766; beta-geraniolene synthase; geranyl-diphosphate diphosphate-lyase (cyclizing, pinene-forming); geranyldiphosphate diphosphate lyase (pinene forming)): Geranyldiphosphate = PPi + H+ + beta-Pinene
